Automatic matches of the figure's words to Homo sapiens gene names (unchecked): PLCG1, ANO1, ERG, ESD
Automatic matches of the figure's words to Mus musculus gene names (unchecked): Plcg1, Ano1, ap, Erg, Esd

Caption: Summary diagram depicting the primary signaling pathway through which changes in pressure regulate the frequency of the ionic pacemaker. GNAQ/GNA11-coupled GPCRs are the primary, but not exclusive mechanosensor. ANO1 is the primary, but not exclusive effector. Kv11 provides at least one source of repolarizing signal (Kim et al., 2023)
Paper: Roles of G-protein coupled receptors and mechanosensitive ion channels in pressure-induced chronotropy of lymphatic vessels. Michael J. Davis, et al. bioRxiv. 2025 Oct 07;NA(NA). PMC12632312, F19
Pathway figure: Proposed mechanotransduction mechanism underlying pressure-induced chronotropy
